# ydgJ to ydgI operon

Organism: Bacillus subtilis 168
Source: SubtiWiki

Genes in order:
1. ydgJ (BSU_05670): unknown
2. ydgI (BSU_05660): unknown
